MNXR166259: [hydroxymethylglutaryl-CoA reductase (NADPH)] kinase

Reaction: L-seryl-[3-hydroxy-3-methylglutaryl-coenzyme A reductase] (MNXM1090695) + ATP (MNXM3) = O-phospho-L-seryl-[3-hydroxy-3-methylglutaryl-coenzyme A reductase] (MNXM1090696) + ADP (MNXM40333)
Not balanced or not checked.
Compounds:
- L-seryl-[3-hydroxy-3-methylglutaryl-coenzyme A reductase] (MNXM1090695; rheaG:13692)
- ATP (MNXM3; chebi:30616), C10H12N5O13P3, charge -4, SMILES NC1=NC=NC2=C1N=CN2[C@@H]1O[C@H](COP(=O)([O-])OP(=O)([O-])OP(=O)([O-])[O-])[C@@H](O)[C@H]1O
- O-phospho-L-seryl-[3-hydroxy-3-methylglutaryl-coenzyme A reductase] (MNXM1090696; rheaG:13693)
- ADP (MNXM40333; chebi:456216), C10H12N5O10P2, charge -3, SMILES NC1=NC=NC2=C1N=CN2[C@@H]1O[C@H](COP(=O)([O-])OP(=O)([O-])[O-])[C@@H](O)[C@H]1O
EC numbers: 2.7.11.31 ([hydroxymethylglutaryl-CoA reductase (NADPH)] kinase)

The same reaction in each source database:
- Rhea 23172: L-seryl-[3-hydroxy-3-methylglutaryl-coenzyme A reductase] + ATP = O-phospho-L-seryl-[3-hydroxy-3-methylglutaryl-coenzyme A reductase] + ADP + H(+)
